Artesunate
Mus musculus, Comparative Toxicogenomics Database, MeSH D000077332

Interactions in context:
- Artesunate inhibits the reaction [Carbon Tetrachloride results in increased expression of ACTA2 protein] (PMID 30551460)
- Artesunate inhibits the reaction [Carbon Tetrachloride results in increased expression of GPX4 protein] (PMID 30551460)
- [Carbon Tetrachloride results in increased susceptibility to Artesunate] which results in increased expression of PTGS2 mRNA (PMID 30551460)
- [Carbon Tetrachloride results in increased susceptibility to Artesunate] which results in increased expression of PTGS2 protein (PMID 30551460)

Effects on cell and tissue processes:
- Artesunate results in decreased cellular metabolic process, in Liver, Cells, Cultured (PMID 32633561)
- [Carbon Tetrachloride results in increased susceptibility to Artesunate] which results in increased ferroptosis, in Hepatic Stellate Cells (PMID 30551460)
- [[Carbon Tetrachloride results in increased susceptibility to Artesunate] which results in increased ferroptosis] which results in increased abundance of Iron, in Hepatic Stellate Cells (PMID 30551460)
- [Artesunate affects mitotic cell cycle process] which results in increased G0 to G1 transition, in Liver, Cells, Cultured (PMID 32633561)
- [Carbon Tetrachloride results in increased susceptibility to Artesunate] which results in decreased glutathione biosynthetic process, in Hepatic Stellate Cells (PMID 30551460)
- [Carbon Tetrachloride results in increased susceptibility to Artesunate] which results in increased iron ion export across plasma membrane, in Hepatic Stellate Cells (PMID 30551460)
- Artesunate affects mitotic cell cycle process, in Liver, Cells, Cultured (PMID 32633561)
- [Artesunate affects mitotic cell cycle process] which results in decreased mitotic S phase, in Liver, Cells, Cultured (PMID 32633561)
- [Carbon Tetrachloride results in increased susceptibility to Artesunate] which results in increased reactive oxygen species biosynthetic process, in Hepatic Stellate Cells (PMID 30551460)
